Candidate Homo sapiens genes, from OCR of the figure and alias matching: MAPK8, CASP6, CASP7, CASP10, IRF6, CASP8, CASP3, CASP4, CASP2, CASP9, NFKB1, MAPK10, KRR1, CASP5, TLR4, CASP1, MAPK11, MAPK13, SARM1, MAPK9, CASP14, MAPK14, CASP12, MAPK12

Caption: Model of LPS-induced signaling pathway for autophagy as predicted from our recent data () and from recent studies. LPSs induce autophagy by stimulation of the TLR4-TIR-domain-containing adapter-inducing interferon-β (TRIF)-receptor interacting protein (RIP) 11 pathway. The signaling components directly downstream of RIP still need to be identified. Nevertheless, p38 mitogen-activated protein kinase is required for LPS-induced autophagy and for survival. This pathway seems to be in contrast to the c-Jun-N-terminal kinase (JNK)-mediated autophagic pathway previously described (). Reproduced by permission from Reference 23.
Paper: Autophagy in Innate and Adaptive Immunity. Yi Xu, et al. Proc Am Thorac Soc. 2010 Feb 15;7(1):22-28. PMC3137146, Figure 1
Pathway figure: LPS-induced signaling pathway for autophagy as predicted from our recent data () and from recent studies
